Ortholog: plasmepsin V
KEGG ortholog K28618
Symbol: PMV
EC: 3.4.23.-
